Regulon: Glycine regulon
Species: Azorhizobium caulinodans ORS 571
Database: RegPrecise 3
Biological process: Glycine metabolism
Effector: Glycine
Regulator family: RF00504
Regulog: Glycine - Rhizobiales
Regulator type: RNA regulatory element
Size: 12 genes in 2 operons
Method: comparative genomics reconstruction; positions are relative to the first gene's start codon

Regulated operons:
Operon dppA-dppB-dppC-dppD-RPA1213-abgB-argE
  Element: AATGGCAGCACCGGG... at -104 (score 60.4); CCAGAAGACGTCCGG... at -18 (score 50.4)
  dppA (AZC_2080): putative ABC transporter (substrate-binding protein)
  dppB (AZC_2079): Dipeptide transport system permease protein DppB (TC 3.A.1.5.2)
  dppC (AZC_2078): Dipeptide transport system permease protein DppC (TC 3.A.1.5.2)
  dppD (AZC_2077): Dipeptide transport system ATP-binding protein DppD
  RPA1213 (AZC_2076): MlrC-like protein
  abgB (AZC_2075): Hippurate hydrolase (EC 3.5.1.32)
  argE (AZC_2074): blr5597; putative carboxypeptidase precursor (EC 3.4.17.11)
Operon gcvT-gcvH-NGR_b19840-gcvP1-gcvP2
  Element: TGATCCCTGCGGGAG... at -318 (score 50.7); CTCTGGAAAGCAGTC... at -213 (score 32)
  gcvT (AZC_4245): Aminomethyltransferase (glycine cleavage system T protein) (EC 2.1.2.10)
  gcvH (AZC_4246): Glycine cleavage system H protein
  NGR_b19840 (AZC_4247): OsmC/Ohr family protein
  gcvP1 (AZC_4248): Glycine dehydrogenase [decarboxylating] (glycine cleavage system P1 protein) (EC 1.4.4.2)
  gcvP2 (AZC_4249): Glycine dehydrogenase [decarboxylating] (glycine cleavage system P2 protein) (EC 1.4.4.2)
